Regulon: SczA regulon
Organism: Streptococcus agalactiae 2603V/R
Source: RegPrecise 3
Regulator type: Transcription factor
Regulation mode: repressor
Size: 2 genes in 2 operons
Method: comparative genomics reconstruction; positions are relative to the first gene's start codon
Biological process: Zinc resistance
Effector: Zinc ion, (Zn2+)
Regulator family: TetR
Regulator locus tag: SAG0431
Regulog: SczA - Streptococcaceae

Regulated operons:
- SAG0430. Site: TGTTCAGTATTGAACA at -111 (score 6.1). Genes: SAG0430: Cobalt-zinc-cadmium resistance protein CzcD.
- sczA. Site: TGTTCAATACTGAACA at -36 (score 6.1). Genes: sczA (SAG0431): Zinc stress response transcriptional regulator SczA, TetR family.
